Kinetic measurements of one enzymatic reaction
Homo sapiens: alcohol dehydrogenase (EC 1.1.1.1), ADH1C (P00326). Source: Specificity of human alcohol dehydrogenase 1C*2 (gamma2gamma2) for steroids and simulation of the uncompetitive inhibition of ethanol metabolism (PMID 12604203).
  forward direction; tissue liver; rate law Michaelis-Menten; recombinant; pH 7.3, 37 °C; concentration(NAD+) 0.0005 M, Km(3beta-Hydroxy-5alpha-pregnane-20-one) 9.5e-05 M, kcat 0.0083 s^-1, kcat/Km(3beta-Hydroxy-5alpha-pregnane-20-one) 87 M^-1 s^-1

Reaction: NAD+ + 3beta-Hydroxy-5alpha-pregnane-20-one <-> NADH + H+ + 5alpha-Pregnane-3,20-dione (SABIO-RK)
MetaNetX Reaction: MNXR146280
Rhea Reaction: 41989
MetaCyc Reaction: RXN66-570